Reaction: 7-[(3S)-3-amino-3-carboxypropyl]wyosine(37) in tRNA(Phe) + 2-oxoglutarate + O2 = 7-(2-hydroxy-3-amino-3-carboxypropyl)wyosine(37) in tRNA(Phe) + CO2 + succinate
Not balanced or not checked.
Compounds:
- 7-[(3S)-3-amino-3-carboxypropyl]wyosine(37) in tRNA(Phe) (MNXM1090083; rheaG:10379)
- 2-oxoglutarate (MNXM1368744; chebi:16810), C5H4O5, charge -2, SMILES O=C([O-])CCC(=O)C(=O)[O-]
- O2 (MNXM735438; chebi:15379), O2, charge 0, SMILES O=O
- 7-(2-hydroxy-3-amino-3-carboxypropyl)wyosine(37) in tRNA(Phe) (MNXM1090371; rheaG:11848)
- CO2 (MNXM13; chebi:16526), CO2, charge 0, SMILES O=C=O
- succinate (MNXM25; chebi:30031), C4H4O4, charge -2, SMILES O=C([O-])CCC(=O)[O-]

The same reaction in each source database:
- Rhea: 7-[(3S)-3-amino-3-carboxypropyl]wyosine(37) in tRNA(Phe) + 2-oxoglutarate + O2 = 7-(2-hydroxy-3-amino-3-carboxypropyl)wyosine(37) in tRNA(Phe) + succinate + CO2

Names: tRNA(Phe) (7-(3-amino-3-carboxypropyl)wyosine(37)-C(2))-hydroxylase
EC numbers: 1.14.11.42 (tRNA(Phe) (7-(3-amino-3-carboxypropyl)wyosine(37)-C(2))-hydroxylase)
Source identifiers: Rhea 37899
MetaNetX MNXR167393
